# FOXO1-FOXO3-FOXO4-YWHAH with phosphate complex

Organism: Homo sapiens
Cofactors: Phosphate

## Reactions it takes part in
AKT1_phosphate-phosphate complex + Forkhead box protein O3 (FOXO3) => FOXO1-FOXO3-FOXO4-YWHAH with phosphate complex

## Subunits
Forkhead box protein O1 (FOXO1, UniProt Q12778). Transcription factor that is the main target of insulin signaling and regulates metabolic homeostasis in response to oxidative stress. Binds to the insulin response element (IRE) with consensus sequence 5'-TT[G/A]TTTTG-3' and the related Daf-16 family binding element (DBE) with consensus sequence 5'-TT[G/A]TTTAC-3'. Activity suppressed by insulin. Main regulator of redox balance and osteoblast numbers and controls bone mass. Orchestrates the endocrine function of the skeleton in regulating glucose metabolism. Acts synergistically with ATF4 to suppress osteocalcin/BGLAP activity, increasing glucose levels and triggering glucose intolerance and insulin insensitivity. Also suppresses the transcriptional activity of RUNX2, an upstream activator of osteocalcin/BGLAP. In hepatocytes, promotes gluconeogenesis by acting together with PPARGC1A and CEBPA to activate the expression of genes such as IGFBP1, G6PC and PCK1. Important regulator of cell death acting downstream of CDK1, PKB/AKT1 and SKT4/MST1. Promotes neural cell death. Mediates insulin action on adipose tissue. Regulates the expression of adipogenic genes such as PPARG during preadipocyte differentiation and, adipocyte size and adipose tissue-specific gene expression in response to excessive calorie intake. Regulates the transcriptional activity of GADD45A and repair of nitric oxide-damaged DNA in beta-cells. Required for the autophagic cell death induction in response to starvation or oxidative stress in a transcription-independent manner.
Forkhead box protein O3 (FOXO3, UniProt O43524). Transcriptional activator which triggers apoptosis in the absence of survival factors, including neuronal cell death upon oxidative stress. Recognizes and binds to the DNA sequence 5'-[AG]TAAA[TC]A-3'. Participates in post-transcriptional regulation of MYC: following phosphorylation by MAPKAPK5, promotes induction of miR-34b and miR-34c expression, 2 post-transcriptional regulators of MYC that bind to the 3'UTR of MYC transcript and prevent its translation.
Forkhead box protein O4 (FOXO4, UniProt P98177). Transcription factor involved in the regulation of the insulin signaling pathway. Binds to insulin-response elements (IREs) and can activate transcription of IGFBP1. Down-regulates expression of HIF1A and suppresses hypoxia-induced transcriptional activation of HIF1A-modulated genes. Also involved in negative regulation of the cell cycle
14-3-3 protein eta (YWHAH, UniProt Q04917). Adapter protein implicated in the regulation of a large spectrum of both general and specialized signaling pathways. Binds to a large number of partners, usually by recognition of a phosphoserine or phosphothreonine motif. Binding generally results in the modulation of the activity of the binding partner. Negatively regulates the kinase activity of PDPK1.